1-acyl-2-oleoyl-sn-glycero-3-phosphocholine:NAD+ delta12-oxidoreductase
KEGG reaction R03475

[Equation]
1-Acyl-2-oleoyl-sn-glycero-3-phosphocholine + NAD+ <=> 1-Acyl-2-linoleoyl-sn-glycero-3-phosphocholine + NADH + H+

[Compounds]
* NAD+ (C00003, C21H28N7O14P2)
* NADH (C00004, C21H29N7O14P2)
* H+ (C00080, H)
* 1-Acyl-2-oleoyl-sn-glycero-3-phosphocholine (C01282, C27H52NO8PR)
* 1-Acyl-2-linoleoyl-sn-glycero-3-phosphocholine (C04636, C27H50NO8PR)

[Substrate-product pairs]
* NAD+ / NADH (RC00001)
* 1-Acyl-2-oleoyl-sn-glycero-3-phosphocholine / 1-Acyl-2-linoleoyl-sn-glycero-3-phosphocholine (RC00917)

[Cross-references]
* RHEA: 66459
